# Proton-coupled inositol transporter
Class: transporter

Members:
1. Proton myo-inositol cotransporter: SLC2A13 (solute carrier family 2 member 13)